aqp1a.2 (ZFIN:ZDB-GENE-100409-1)
Organism: Danio rerio
Type: Gene Ontology causal activity model

Annotated activities:
- aqp1a.2 has water transmembrane transporter activity [direct assay: PMID 20149227]